1-Phosphatidyl-D-myo-inositol (1-(11Z)-octadecenoyl,2-hexadecanoyl, 18:1(11Z)/16:0) (cpd30447) in ModelSEED biochemistry

Formed in:
- H2O [inside] + ATP [inside] + 1-Phosphatidyl-D-myo-inositol (1-(11Z)-octadecenoyl,2-hexadecanoyl, 18:1(11Z)/16:0) [inside] => ADP [inside] + Phosphate [inside] + H+ [inside] + 1-Phosphatidyl-D-myo-inositol (1-(11Z)-octadecenoyl,2-hexadecanoyl, 18:1(11Z)/16:0) [outside] (rxn34427)
- L-Inositol + CDP-1-(9Z)-octadecenoyl,2-hexadecanoyl-sn-glycerol <=> CMP + 2 H+ + 1-Phosphatidyl-D-myo-inositol (1-(11Z)-octadecenoyl,2-hexadecanoyl, 18:1(11Z)/16:0) (rxn35155)